Category: YIP superfamily
Organism: Homo sapiens
Source: HGNC, mainclass

Members (5):
- ARL6IP5, PRAF2, RABAC1, YIF1A, YIF1B